Pathway: methylglyoxal degradation
Organism: Klebsiella pneumoniae subsp. pneumoniae (strain ATCC 700721 / MGH 78578)

Class: Secondary metabolite metabolism

Sub-pathway: (R)-lactate from methylglyoxal
Step 2 of 2: Hydroxyacylglutathione hydrolase, gene gloB (KPN78578_02200), UniProt A6T510, EC 3.1.2.6
  an S-(2-hydroxyacyl)glutathione + H2O = a 2-hydroxy carboxylate + glutathione + H(+) [RHEA:21864]
  Cofactors: Zn(2+)
  Evidence for the pathway: by sequence model
